candidapepsin
EC 3.4.23.24
Class: Hydrolases > Acting on peptide bonds (peptidases) > Aspartic endopeptidases
Also called: Candida albicans aspartic proteinase; Candida albicans carboxyl proteinase; Candida albicans secretory acid proteinase; Candida olea acid proteinase; Candida aspartic proteinase; Candida olea aspartic proteinase

Reaction:
* Preferential cleavage at the carboxyl of hydrophobic amino acids, but fails to cleave Leu15-Tyr, Tyr16-Leu and Phe24-Phe of insulin B chain. Activates trypsinogen, and degrades keratin

Comment:
* This endopeptidase from the imperfect yeast Candida albicans is inhibited by pepstatin, but not by methyl 2-diazoacetamidohexanoate or 1,2-epoxy-3-(p-nitrophenoxy)propane. In peptidase family A1 (pepsin A family). Formerly included in EC 3.4.23.6

Orthologs:
* candidapepsin (SAP, K06005)

History:
* EC 3.4.23.24 created 1992 (EC 3.4.23.6 created 1992 (EC 3.4.23.6 created 1961 as EC 3.4.4.17, transferred 1972 to EC 3.4.23.6, modified 1981 [EC 3.4.23.7, EC 3.4.23.8, EC 3.4.23.9, EC 3.4.23.10, EC 3.4.99.1, EC 3.4.99.15 and EC 3.4.99.25 all created 1972 and incorporated 1978], part incorporated 1992)

References:
* Remold H et al. Purification and characterization of a proteolytic enzyme from Candida albicans. Biochim Biophys Acta 167:399-406 (1968) PMID:5729955
* Ruchel R. Properties of a purified proteinase from the yeast Candida albicans. Biochim Biophys Acta 659:99-113 (1981) PMID:7018586
* Negi M et al. Isolation and characterization of proteinase from Candida albicans: substrate specificity. J Invest Dermatol 83:32-6 (1984) PMID:6203988
* Lott TJ et al. Nucleotide sequence of the Candida albicans aspartyl proteinase gene. Nucleic Acids Res 17:1779 (1989) PMID:2646602
